Organism: Corynebacterium glutamicum ATCC 13032
Source: Abasy Atlas

Activated targets (9):
- ssuA (cg1380), aliphatic sulfonate binding protein: strong evidence
- ssuC (cg1377), aliphatic sulfonate ABC transporter transmembrane protein: strong evidence
- ssuB (cg1379), aliphatic sulfonate ABC transporter ATP-binding protein: strong evidence
- cg1151, monooxygenase: strong evidence
- cg1153, monoxygenase: strong evidence
- cg1152, monoxygenase: strong evidence
- cg1147, hypothetical protein: strong evidence
- cg1156, alkanesulfonate monooxygenase: strong evidence
- ssuD1 (cg1376), alkanesulfonate monooxygenase: strong evidence

Regulon: ssuR regulon
Regulator gene: cg0012
